Organisms with evidence: Crocus sativus, Gardenia jasminoides, Jacquinia angustifolia, Plectranthus barbatus
Source: PlantCyc 17.0

Reactions in order:
1. zeaxanthin + dioxygen => β-citraurin + 3β-hydroxy-β-cyclocitral
   no enzyme is linked to this step in the database
2. β-citraurin + dioxygen => crocetin dialdehyde + 3β-hydroxy-β-cyclocitral
   no enzyme is linked to this step in the database
3. 8',8-diapocarotene-8',8-dial + an oxidized electron carrier + H2O => crocetin + a reduced two electron carrier + H+ (EC 1.2)
   no enzyme is linked to this step in the database
4. UDP-α-D-glucose + 3β-hydroxy-β-cyclocitral => H+ + picrocrocin + UDP (EC 2.4.1)
   no enzyme is linked to this step in the database
5. picrocrocin + heat => safranal + D-glucopyranose (EC 4.2.99; spontaneous)

The pathway described above is: crocetin biosynthesis

Identifier: PWY-5397
Pathway class: Apocarotenoid Biosynthesis
Linked pathways: zeaxanthin -> superpathway of carotenoid biosynthesis in plants; crocetin -> crocetin esters biosynthesis
Expected taxonomic range: Lamiaceae; Theophrastaceae; Rubiaceae; Iridaceae
References: PMID 12509521, 16939346

Summary:
General Information: Saffron is characterized by its color, bitter taste and fragrance. All three attributes of this extremely expensive spice are due in large part to products of the degradation of the carotenoid zeaxanthin. The color is mainly due to a number of carotenoid glycosides derived from crocetin (see crocetin esters biosynthesis). In contrast, picrocrocin is largely responsible for the bitter taste of this spice, whereas safranal is at the main constituent of its aroma. These latter two compounds are produced early in the degradation pathway of zeaxanthin (this pathway). It is worth noting that the volatile safranal is produced non-enzymatically by the action of heat. Traditional drying methods have been developed to generate saffron's volatile aroma (for review see [PMID 16939346]). Crocetin is an insoluble aglycone compound, which, through sequential glucosylation, is converted to the soluble crocin-1 (see crocetin esters biosynthesis). Enzymes of the pathway: The only enzyme that, to date, has been reported and characterized in this pathway is zeaxanthin cleavage dioxygenase. This enzyme shares sequence similarities with other carotenoid cleavage dioxygenases but was shown, when heterologously expressed in E. coli, to specifically catalyze the conversion of zeaxanthin into crocetin dialdehyde [PMID 12509521].
